Pathway figure: Proposed model of lipoprotein metabolism in NMOSD, illustrating the influence of proinflammatory cytokines and AQP4-IgG on increased VLDL production and impaired HDL-mediated cholesterol efflux during relapses
Paper: Lipoprotein dynamics in neuromyelitis optica spectrum disorder. Tsai-Wei Liu, et al. J Lipid Res. 2025 Aug;66(8). PMC12391798, F5
Possible Homo sapiens genes, matched automatically to the figure's text: TNF, C2, CETP, APOE, HDL3, ABCD1

Caption: Proposed model of lipoprotein metabolism in NMOSD, illustrating the influence of proinflammatory cytokines and AQP4-IgG on increased VLDL production and impaired HDL-mediated cholesterol efflux during relapses. Proinflammatory cytokines (tumor necrosis factor-α, IL-1, and IL-6) trigger hepatic responses leading to VLDL production. CNS inflammation compromises the BBB, facilitated by astrocyte activation and autoantibodies targeting AQP-4-IgG. VLDL undergoes sequential conversion into IDL and LDL, contributing to cholesterol transport. HDL, regulated by APOE and cholesteryl ester transfer protein (CETP), facilitates cholesterol efflux, with ABCD1 (ATP-binding cassette subfamily D member 1) mediating cholesterol homeostasis. This pathway underscores the link between neuroinflammation, lipid metabolism, and cholesterol regulation in CNS disorders. Solid arrow icons: during relapsing
